Reaction: Acetoacetyl-CoA + Pentanoate <-> Acetoacetate + Pentanoyl-CoA (SABIO-RK)
MetaNetX Reaction: MNXR130261

Clostridium sp.: butyrate---acetoacetate CoA-transferase (EC 2.8.3.9). Source: Butyryl-CoA:Acetoacetate CoA-transferase from a Lysine-fermenting Clostridium (PMID 624727).
  Pentanoate + Acetoacetyl-CoA => Acetoacetate + Pentanoyl-CoA; cofactor Mg2+; rate law Ping Pong; pH 8.1, 25 °C; concentration(Acetoacetyl-CoA) 5e-05 M, concentration(unknown compound) 1.2e-05 to 0.00024 mg/ml, concentration(Mg2+) 0.02 M, concentration(Pentanoate) 0 to 0.01 M, Km(Pentanoate) 0.007 M